TXNDC9: innate immunity interactions
Curated in InnateDB. Organism: Homo sapiens.

TXNDC9 interacts with IKBKAP (physical association). two hybrid, PMID 16169070